Caption: A schematic illustration of the reconstructed CoA-dependent 1-butanol pathway in engineered Y. lipolytica strains. Enzymes involved in the CoA-dependent 1-butanol pathway in C. acetobutylicum are shown in parentheses. Homologous enzymes found in Y. lipolytica are shown in red. To construct a complete 1-butanol pathway in Y. lipolytica, two heterologous genes, ETR1 (from S. cerevisiae) and EutE (from E. coli), were introduced (shown in blue). The endogenous 1-butanol pathway enzymes that were overexpressed include YlACT1, YlACT2, YlHBD and YlCRT (red). YlGPD and YlMDH (red) were overexpressed for NADH regeneration in the engineered Y. lipolytica strains
Paper: An oleaginous yeast platform for renewable 1-butanol synthesis based on a heterologous CoA-dependent pathway and an endogenous pathway. Aiqun Yu, et al. Microb Cell Fact. 2018;17:166. PMC6201493, F1
Pathway figure: A schematic illustration of the reconstructed CoA-dependent 1-butanol pathway in engineered Y
